PTPN1: pathway-derived functional interactions
Reactome functional interaction network. Organism: Homo sapiens.

- PTPN1 acts on [activation, catalysis, same complex, shared input] JAK2.
- PTPN1 acts on [activation, catalysis] HGF, MET, SRC, TYK2.
- PTPN1 acts on [activation, same complex, same reaction, shared input] BCAR1.
- PTPN1 acts on [activation, same complex, shared input] AKT1.
- PTPN1 acts on [activation] CAV1, CSF1, CSF1R, CTNNA1, CTNNB1, DOK1, LAT, LEP, LEPR, PDGFB, PDGFRB, STAT5A, STAT5B.
- PTPN1 acts on [catalysis] ANXA2, APBB1IP, FGA, FGB, FGG, FN1, IFNA1, IFNA10, IFNA14, IFNA16, IFNA17, IFNA2, IFNA21, IFNA4, IFNA5, IFNA6, IFNA7, IFNA8, IFNAR1, IFNAR2, IFNB1, IFNG, IFNGR1, IFNGR2, JAK1, RAP1A, RAP1B, STAT2, TLN1, VWF.
- PTPN1 acts on and is acted on by [activation, catalysis] ITGA2B, ITGB3.
- PTPN1 acts on and is acted on by [activation] EGF, EGFR.
- PTPN1 inhibits (-) [inhibition] PIK3CA, PIK3R1.
- PTPN1 inhibits (-) and is acted on by [activation, inhibition] PRL, PRLR.
- PTPN1 is acted on by [activation, inhibition, same complex, shared input] INS, INSR.
- PTPN1 is acted on by [activation] CAPN1, FER, NOX4, RHOA, SPRY2, TXN.
- PTPN1 is acted on by [expression control] E2F1, SREBF1.
- PTPN1 is functionally linked, without direction, to [activation, inhibition] CRK.
- PTPN1 is functionally linked, without direction, to [same complex, shared input] CDH2, GH1, GH2, GHR, GRB2, IGF1, IGF1R, IRS1, PTK6, SHC1, TRPV6.
- PTPN1 is functionally linked, without direction, to [same reaction] FCGR2A.
- PTPN1 is inhibited by (-) [inhibition] PTPN2.